MNXR206930: reaction in the MetaNetX namespace

Reaction: CMP + Sialyl-3-paragloboside = CMP-N-acetyl-beta-neuraminate + Lactoneotetraosylceramide
Not balanced or not checked.
Compounds:
- CMP (MNXM1103302; chebi:60377), C9H12N3O8P, charge -2, SMILES NC1=NC(=O)N([C@@H]2O[C@H](COP(=O)([O-])[O-])[C@@H](O)[C@H]2O)C=C1
- Sialyl-3-paragloboside (MNXM1563890; vmhM:acngal14acglcgalgluside_hs), C56H95N3O31*, charge -1, SMILES [*]C(=O)N[C@@H](CO[C@@H]1O[C@H](CO)[C@@H](O[C@@H]2O[C@H](CO)[C@H](O)[C@H](O[C@@H]3O[C@H](CO)[C@@H](O[C@@H]4O[C@H](CO)[C@H](O)[C@H](O[C@]5(C(=O)[O-])C[C@H](O)[C@@H](NC(C)=O)C([C@H](O)[C@H](O)CO)O5)[C@H]4O)[C@H](O)[C@H]3NC(C)=O)[C@H]2O)[C@H](O)[C@H]1O)[C@H](O)/C=C/CCCCCCCCCCCCC
- CMP-N-acetyl-beta-neuraminate (MNXM1103953; chebi:57812), C20H29N4O16P, charge -2, SMILES CC(=O)N[C@H]1[C@H]([C@H](O)[C@H](O)CO)O[C@](OP(=O)([O-])OC[C@H]2O[C@@H](N3C=CC(N)=NC3=O)[C@H](O)[C@@H]2O)(C(=O)[O-])C[C@@H]1O
- Lactoneotetraosylceramide (MNXM1563974; vmhM:gal14acglcgalgluside_hs), C45H79N2O23*, charge 0, SMILES [*]C(=O)N[C@@H](CO[C@@H]1O[C@H](CO)[C@@H](O[C@@H]2O[C@H](CO)[C@H](O)[C@H](O[C@@H]3O[C@H](CO)[C@@H](O[C@@H]4O[C@H](CO)[C@H](O)[C@H](O)[C@H]4O)[C@H](O)[C@H]3NC(C)=O)[C@H]2O)[C@H](O)[C@H]1O)[C@H](O)/C=C/CCCCCCCCCCCCC

The same reaction in each source database:
- VMH ST3GAL61g: Lactoneotetraosylceramide + CMP-N-acetyl-beta-neuraminate(2-) => h + CMP + Sialyl-3-paragloboside
